MNXR118041: reaction in the MetaNetX namespace

Reaction: (3R)-all-trans-3-hydroxyretinal + a retinoid-binding protein = a (3R)-all-trans-3-hydroxyretinal-[retinoid-binding protein]
Not balanced or not checked.
Compounds:
- (3R)-all-trans-3-hydroxyretinal (MNXM163625; chebi:52228), C20H28O2, charge 0, SMILES CC1=C(/C=C/C(C)=C/C=C/C(C)=C/C=O)C(C)(C)C[C@H](O)C1
- a retinoid-binding protein (MNXM97200; metacycM:Retinoid-binding-proteins)
- a (3R)-all-trans-3-hydroxyretinal-[retinoid-binding protein] (MNXM97417; metacycM:3R-All-trans-3-hydroxyretinal-RBPs), C20H28O2*, charge 0, SMILES [*]~O=C/C=C(C)/C=C/C=C(C)/C=C/C1=C(C)C[C@@H](O)CC1(C)C

The same reaction in each source database:
- MetaCyc RXN-13357: a retinoid-binding protein + (3R)-all-trans-3-hydroxyretinal => a (3R)-all-trans-3-hydroxyretinal-[retinoid-binding protein]
- ModelSEED rxn40512: (3R)-all-trans-3-hydroxyretinal + Retinoid-binding-proteins = 3R-All-trans-3-hydroxyretinal-RBPs
